Histamine receptors

Organism: Homo sapiens
Source: Reactome R-HSA-390650

Histamine is a biogenic amine involved in local immune responses, regulation of gut function and neurotransmission. It exerts its actions by binding to histamine receptors. There are four receptors in humans, H1-H4 (Hill SJ et al, 1997).
References, PMID: 9311023

Part of: Amine ligand-binding receptors

Steps (the source gives no order):

Step 1. HRH3 binds pitosilant
Inputs: pitolisant [extracellular region] + HRH3 [plasma membrane]
Outputs: HRH3:pitosilant [plasma membrane]
The histamine H3 receptors (HRH3) mediate the histamine signals in the CNS and peripheral nervous system. It signals through the inhibition of adenylate cyclase and displays high constitutive activity. It functions as an auto- and a hetero-receptor at pre- and post-synaptic membranes and has a profound influence on different neurotransmitter balances (Arrang et al. 1983).
Pitolisant is a selective inverse/agonist/antagonist of HRH3 (Ligneau et al. 2007) and is used to treat type 1 or 2 narcolepsy (Dauvilliers et al. 2013).
Where:
  pitolisant = pitolisant [Guide to Pharmacology:8924]
  HRH3:pitosilant = complex of pitolisant, HRH3
References, PMID: 17005916, 24107292, 6188956

Step 2. HRH1 binds hist
Inputs: Hist [extracellular region] + HRH1 [plasma membrane]
Outputs: HRH1:Hist [plasma membrane]
The histamine H1 receptor (De Backer MD et al, 1993) is found on smooth muscle, endothelium and the CNS. Histamine released from neurons binds to the H1 receptor and causes systemic vasodilation and increased endothelial cell permeability. The effects are modulated by the activated receptor binding to the G protein alpha-q/11 subtype which can activate phospholipase C and the phosphatidylinositol (PIP2) signaling pathway (Tilly BC et al, 1990). The classical antihistamines (histamine H1 receptor antagonists) were developed in the early 1930s and were shown to reduce the effects of histamine on many tissues.
Where:
  Hist = histaminium
  HRH1:Hist = complex of Hist, HRH1
References, PMID: 2155607, 8280179
Leads on, in another pathway, to: Liganded Gq-activating GPCRs bind inactive heterotrimeric Gq (in G alpha (q) signalling events)

Step 3. HRH1 binds HRH1 inverse agonists
Inputs: HRH1 [plasma membrane] + HRH1 inverse agonists [extracellular region]
Outputs: HRH1:HRH1 inverse agonists [plasma membrane]
Histamine is a biogenic amine involved in local immune responses, regulation of gut function and neurotransmission. It exerts its actions by binding to one of four human histamine receptors (HRHs). They belong to the family of rhodopsin-like G-protein-coupled receptors (Panula et al. 2015). Histamine binding to HRHs brings about many physiologic changes, including neurotransmission, inflammation, smooth muscle contraction, dilatation of capillaries, chemotaxis, cytokine production and gastric acid secretion. The histamine H1 receptor (HRH1) is found on smooth muscle and the vascular endothelium, and in the heart and the CNS. Histamine released from neurons binds to HRH1 and causes systemic vasodilation and increased endothelial cell permeability. HRH1 displays constitutive receptor activation in the absence of agonists (Bakker et al. 2000).
More than 40 HRH1 antihistamines are available worldwide, comprising the largest class of medications used in the treatment of allergic diseases. For more than 50 years these drugs were thought to act as antagonists of HRH1 but it is now known that most of these drugs act as inverse agonists that combine with and stabilize the inactive conformation of HRH1, shifting the equilibrium toward the inactive state (Bakker et al. 2000, Nijmeijer et al. 2010). HRH1 antihistamines are functionally classified as first (old) generation and second (new) generation. First (old)–generation HRH1 antihistamines may cross the blood-brain barrier and interfere with neurotransmission in the CNS, with adverse affects, even resulting in death in overdose cases. First-generation HRH1 antihistamines include chlorpheniramine, diphenhydramine and hydroxyzine, amongst others. Second (new)–generation HRH1 antihistamines are used to treat allergic rhinitis, allergic conjunctivitis, and urticaria. These drugs minimally cross the blood-brain barrier and do not impair alertness, learning, memory, or multitasking and are minimally sedative. Overdose does not cause toxicity or death. Second-generation HRH1 antihistamines include bilastine, ceterizine, fexofenadine, loratadine and reupatadine, amongst others (Yanai et al. 2012, Simons & Akdis 2014, Fein et al. 2019).
Where:
  HRH1 inverse agonists = any of alimemazine, Endep®, aripiprazole, astemizole, azelastine, cetirizine, chlorpheniramine, chlorpromazine, clemastine, cyclizine, cyproheptadine, desloratadine, diphenhydramine, dosulepin, doxepin, epinastine, fexofenadine, hydroxyzine, ketotifen, loratadine, mepyramine, mizolastine, molindone, perphenazine, pitolisant, promethazine, rupatadine, terfenadine, thiothixene, tripelennamine, triprolidine, ORG-5222, HF-1854, fluphenazine, R-6218, R-1625, loxapine, LY-170053, ZM-204636, TP-21, Eskazinyl®, CP-88059, bilastine
  alimemazine = alimemazine [Guide to Pharmacology:7237]
  Endep® = amitriptyline [Guide to Pharmacology:200]
  aripiprazole = aripiprazole [Guide to Pharmacology:34]
  astemizole = astemizole [Guide to Pharmacology:2603]
  azelastine = azelastine [Guide to Pharmacology:7121]
  cetirizine = cetirizine [Guide to Pharmacology:1222]
  chlorpheniramine = chlorpheniramine [Guide to Pharmacology:6976]
  chlorpromazine = chlorpromazine [Guide to Pharmacology:83]
  clemastine = clemastine [Guide to Pharmacology:6063]
  cyclizine = cyclizine [Guide to Pharmacology:7151]
  cyproheptadine = cyproheptadine [Guide to Pharmacology:277]
  desloratadine = desloratadine [Guide to Pharmacology:7157]
  diphenhydramine = diphenhydramine [Guide to Pharmacology:1224]
  dosulepin = dosulepin [Guide to Pharmacology:7549]
  doxepin = doxepin [Guide to Pharmacology:1225]
  epinastine = epinastine [Guide to Pharmacology:7176]
  fexofenadine = fexofenadine [Guide to Pharmacology:4819]
  hydroxyzine = hydroxyzine [Guide to Pharmacology:7199]
  ketotifen = ketotifen [Guide to Pharmacology:7206]
  loratadine = loratadine [Guide to Pharmacology:7216]
  mepyramine = mepyramine [Guide to Pharmacology:1227]
  mizolastine = mizolastine [Guide to Pharmacology:10102]
  molindone = molindone [Guide to Pharmacology:207]
  perphenazine = perphenazine [Guide to Pharmacology:209]
  promethazine = promethazine [Guide to Pharmacology:7282]
  rupatadine = rupatadine [Guide to Pharmacology:10103]
  terfenadine = terfenadine [Guide to Pharmacology:2608]
  thiothixene = thiothixene [Guide to Pharmacology:212]
  tripelennamine = tripelennamine [Guide to Pharmacology:7318]
  triprolidine = triprolidine [Guide to Pharmacology:1228]
  ORG-5222 = asenapine [Guide to Pharmacology:22]
  HF-1854 = clozapine [Guide to Pharmacology:38]
  fluphenazine = fluphenazine [Guide to Pharmacology:204]
  R-6218 = fluspirilene [Guide to Pharmacology:85]
  R-1625 = haloperidol [Guide to Pharmacology:86]
  loxapine = loxapine [Guide to Pharmacology:205]
  LY-170053 = olanzapine [Guide to Pharmacology:47]
  ZM-204636 = quetiapine [Guide to Pharmacology:50]
  TP-21 = thioridazine [Guide to Pharmacology:100]
  Eskazinyl® = trifluoperazine [Guide to Pharmacology:214]
  CP-88059 = ziprasidone [Guide to Pharmacology:59]
  bilastine = bilastine [Guide to Pharmacology:11579]
  HRH1:HRH1 inverse agonists = complex of HRH1, HRH1 inverse agonists
References, PMID: 10633171, 31582993, 22455874, 26084539, 21036230

Step 4. HRH2 binds hist
Inputs: Hist [extracellular region] + HRH2 [plasma membrane]
Outputs: HRH2:histamine [plasma membrane]
Histamine H2 receptors (Gantz I et al, 1991) are primarily located on parietal cells (oxyntic cells) which are the stomach epithelium cells that secrete gastric acid in response to histamine. This action is modulated by coupling of the activated receptor with the G protein alpha-s subtype which can stimulate adenylate cyclase (Mitsuhashi M et al, 1989). Through a separate mechanism, the activated receptor can also couple with the G protein alpha-q/11 to stimulate phospholipase C (Mitsuhashi M et al, 1989). H2-receptor antagonists (H2RA) are a class of drugs used to block the action of histamine on parietal cells in the stomach, decreasing the production of acid by these cells.They are used in the treatment of dyspepsia.
Where:
  HRH2:histamine = complex of Hist, HRH2
References, PMID: 1714721, 2553705
Leads on, in another pathway, to: ADORA2B:Ade-Rib binds heterometric G-protein Gs (in ADORA2B mediated anti-inflammatory cytokines production); Liganded Gs-activating GPCRs bind inactive heterotrimeric Gs (in G alpha (s) signalling events)

Step 5. HRH3 binds Hist
Inputs: Hist [extracellular region] + HRH3 [plasma membrane]
Outputs: HRH3:Hist [plasma membrane]
Histamine H3 receptor (HRH3) (Lovenberg et al. 1999) is predominantly expressed in the CNS and is involved in decreasing the release of neurotransmitters such as histamine, acetylcholine, norepinephrine and serotonin. There are currently at least six isoforms of the H3 receptor in humans of which isoforms 1,2 and 4 encode functional proteins (Wellendorph et al. 2002).
Where:
  HRH3:Hist = complex of Hist, HRH3
References, PMID: 10347254, 12069903

Step 6. HRH2 binds HRH2 antagonists
Inputs: HRH2 antagonists [extracellular region] + HRH2 [plasma membrane]
Outputs: HRH2:HRH2 antagonists [plasma membrane]
When bound to its endogenous ligand histamine, the histamine H2 receptor (HRH2) mediates mediates gastric acid secretion, gastrointestinal motility and intestinal secretion. HRH2 is also thought to be involved in regulating cell growth and differentiation (Panula et al. 2015). The HRH2 antagonists cimetidine (Black et al. 1972, Ganellin 1981), ranitidine (Brogden et al. 1982), nizatidine (Price & Brogden 1988) and famotidine (Campoli-Richards & Clissold 1986) are well established treatments (Baker et al. 2008) for patients presenting with dyspepsia, gastric or duodenal ulcers, or gastroesophageal reflux disease (Sigterman et al. 2013).
Where:
  HRH2 antagonists = any of CIM, ranitidine, famotidine, nizatidine
  CIM = cimetidine [Guide to Pharmacology:1231]
  ranitidine = ranitidine [Guide to Pharmacology:1234]
  famotidine = famotidine [Guide to Pharmacology:7074]
  nizatidine = nizatidine [Guide to Pharmacology:7248]
  HRH2:HRH2 antagonists = complex of HRH2 antagonists, HRH2
References, PMID: 2875864, 4401751, 6128216, 2905640, 23728637, 6120235, 18157166, 9311023

Step 7. HRH4 binds Hist
Inputs: HRH4 [plasma membrane] + Hist [extracellular region]
Outputs: HRH4:Hist [plasma membrane]
Histamine H4 receptor (HRH4) (Nakamura et al. 2000) is highly expressed in bone marrow and white blood cells. It is also found in other tissues such as colon, liver, lungs and thymus. HRH4 mediates mast cell chemotaxis. Both the H3 and H4 receptors mediate their actions by coupling with the G protein alpha-i subtype, decreasing intracellular cAMP.
Where:
  HRH4:Hist = complex of HRH4, Hist
References, PMID: 11118334
Leads on, in another pathway, to: Liganded Gi-activating GPCRs bind inactive heterotrimeric G-protein Gi (in G alpha (i) signalling events)

Members (4): HRH1, HRH2, HRH3, HRH4